Set: JURGEN_CAT6_STEM_DN
Species: Arabidopsis thaliana
Database: PlantGSEA
Description: Cat 6 (linear down) in stem expression cluster (Arabidopsis) (TableS4 PubmedID:15918878)

Different stages of vascular and interfascicular fiber differentiation can be identified along the axis of bolting stems in Arabidopsis. To gain insights into the metabolic, developmental, and regulatory events that control this pattern, we applied global transcript profiling employing an Arabidopsis full-genome longmer microarray. More than 5000 genes were differentially expressed, among which more than 3000 changed more than twofold, and were placed into eight expression clusters based on polynomial regression models. Within these, 182 upregulated transcription factors represent candiDate regulators of fiber development. A subset of these candiDates has been associated with fiber development and/or secondary wall formation and lignification in the literature, making them targets for functional studies and comparative genomic analyses with woody plants. Analysis of differentially expressed phenylpropanoid genes identified a set known to be involved in lignin biosynthesis. These were used to anchor co-expression analyses that allowed us to identify candiDate genes encoding proteins involved in monolignol transport and monolignol dehydrogenation and polymerization. Similar analyses revealed candiDate genes encoding enzymes that catalyze missing links in the shikimate pathway, namely arogenate dehydrogenase and prephenate aminotransferase
Authors: Liming Lai and Xijin Ge
Collection: Literature

Genes (47):
- ABI4 (Integrase-type DNA-binding superfamily protein)
- AGL92 (AGAMOUS-like 92)
- APRR2 (CheY-like two-component responsive regulator family protein)
- AT1G10120 (basic helix-loop-helix (bHLH) DNA-binding superfamily protein)
- AT1G44830 (Integrase-type DNA-binding superfamily protein)
- AT1G49490 (Leucine-rich repeat (LRR) family protein)
- AT2G15880 (Leucine-rich repeat (LRR) family protein)
- AT2G44940 (Integrase-type DNA-binding superfamily protein)
- AT3G57800 (basic helix-loop-helix (bHLH) DNA-binding superfamily protein)
- AT4G11320 (Papain family cysteine protease)
- AT4G22250 (RING/U-box superfamily protein)
- AT4G30370 (RING/U-box superfamily protein)
- AT5G05090 (Homeodomain-like superfamily protein)
- AT5G05830 (RING/FYVE/PHD zinc finger superfamily protein)
- AT5G07310 (Integrase-type DNA-binding superfamily protein)
- AT5G08139 (RING/U-box superfamily protein)
- AT5G50010 (transcription factor bHLH145)
- BZIP53 (basic region/leucine zipper motif 53)
- BZIP61 (Basic-leucine zipper (bZIP) transcription factor family protein)
- ERF38 (ERF family protein 38)
- ETT (Transcriptional factor B3 family protein / auxin-responsive factor AUX/IAA-like protein)
- GATA10 (GATA transcription factor 10)
- GATA2 (GATA transcription factor 2)
- GRF6
- HB5 (homeobox protein 5)
- HOL1 (HARMLESS TO OZONE LAYER 1)
- MYB0 (myb domain protein 0)
- MYB16 (myb domain protein 16)
- MYB27 (myb domain protein 27)
- MYB29 (myb domain protein 29)
- MYB30 (myb domain protein 30)
- MYB3R-3 (myb domain protein 3r-3)
- MYB87 (myb domain protein 87)
- NAC094 (NAC domain containing protein 94)
- NUC (C2H2-like zinc finger protein)
- PTL (Duplicated homeodomain-like superfamily protein)
- RR14 (response regulator 14)
- RR5 (response regulator 5)
- SEP2 (K-box region and MADS-box transcription factor family protein)
- SPL2
- SPL3 (squamosa promoter binding protein-like 3)
- TCP11 (TCP family transcription factor)
- VND1 (vascular related NAC-domain protein 1)
- WRKY17 (WRKY DNA-binding protein 17)
- YAB3 (Plant-specific transcription factor YABBY family protein)
- ZFN1 (zinc finger protein 1)
- ZFP8 (zinc finger protein 8)
